EC 3.7.1.6: acetylpyruvate hydrolase (BRENDA)
Reaction: Acetylpyruvate + H2O = acetate + pyruvate
Class: Hydrolases > Acting on carbon-carbon bonds > In ketonic substances
Synonyms: acetopyruvate hydrolase
MetaCyc pathways: orcinol degradation

Protein in Pseudomonas putida: studied in [Davey 1975, Pokorny 1999, Hofer 2002]
Natural substrates and products in Pseudomonas putida: acetylpyruvate + H2O -> acetate + pyruvate (plays a role in the orcinol catabolism) [Davey 1975, Pokorny 1999]
Substrates and products in Pseudomonas putida: acetopyruvate + H2O -> ? [Hofer 2002]
Metals and ions in Pseudomonas putida: Ca2+ (0.33 mM) [Davey 1975]; Co2+ (0.33 mM) [Davey 1975]; Mg2+ (0.33 mM) [Davey 1975]; Mn2+ (0.33 mM) [Davey 1975]; Zn2+ (0.33 mM) [Davey 1975]
Activators (+) in Pseudomonas putida: orcinol (inducer for enzyme production) [Hofer 2002]
Inhibitors (-) in Pseudomonas putida: Cu2+ [Davey 1975]; oxalacetate (competitive inhibition, 0.2-1 mM) [Davey 1975]; oxalate (competitive inhibition, 2-6 mM) [Davey 1975]; pyruvate (competitive inhibition, 2-10 mM) [Davey 1975]; Cu2+ (0.1 mM) [Pokorny 1999]
KM in Pseudomonas putida: 0.1 mM for Acetylpyruvate [Davey 1975]
Specific activity in Pseudomonas putida: 0.8 µmol/min/mg [Davey 1975]; 4.8 µmol/min/mg [Pokorny 1999]
Subunits in Pseudomonas putida: monomer (1 * 38000, SDS-PAGE) [Davey 1975, Pokorny 1999]
Molecular weight in Pseudomonas putida: 38000 Da (SDS-PAGE) [Davey 1975, Pokorny 1999]
pH optimum in Pseudomonas putida: 7.4 [Davey 1975]
Application in Pseudomonas putida: 75fold increased productivity of the enzyme by media optimization, optimal glucose, yeast extract and (NH4)2SO4 concentrations produce 7fold more biomass than the initial medium, optimization also by determining the optimal time of feed and amount of orcinol [Hofer 2002]
Names used in Pseudomonas putida: acetopyruvate hydrolase [Hofer 2002]

Protein in Pseudomonas putida O1: studied in [Hofer 2002]
Substrates and products in Pseudomonas putida O1: acetopyruvate + H2O -> ? [Hofer 2002]

References:
[Davey 1975] Davey, J.F.; Ribbons, D.W. Metabolism of resorcinylic compounds by bacteria. Purification and properties of acetylpyruvate hydrolase from Pseudomonas putida 01 (1975), J. Biol. Chem., 250, 3826-3830.
[Pokorny 1999] Pokorny, D.; Brecker, L.; Pogorevc, M.; Steiner, W.; Griengl, H.; Kappe, T.; Ribbons, D.W. Proton-nuclear magnetic resonance analyses of the substrates specificity of a beta-ketolase from Pseudomonas putida, acetopyruvate hydrolase (1999), J. Bacteriol., 181, 5051-5059.
[Hofer 2002] Hofer, H.; Mandl, T.; Steiner, W. Acetopyruvate hydrolase production by Pseudomonas putida O1 - optimization of batch and fed-batch fermentations (2002), Appl. Microbiol. Biotechnol., 60, 293-299.